Protein: ELAVL1 (ELAV like RNA binding protein 1)
Organism: Homo sapiens
Source: PhosphoSitePlus regulatory sites
Protein type: RNA-binding
UniProt: Q15717

Modified sites with a known effect (14):
- S88 phosphorylation: LNGLRLQsKTIKVSY | domain RRM_1 | function: protein degradation; molecular association, regulation | process: RNA splicing, induced; RNA stability, altered | other binding: RNA (induced); RNA (disrupted) | PMID 17317627; 24865968; 32929216
- S100 phosphorylation: VSYARPSsEVIKDAN | function: protein degradation; molecular association, regulation | process: RNA splicing, induced; translation, induced; RNA stability, altered | other binding: RNA (induced); RNA (disrupted) | PMID 17317627; 21745814; 24865968; 32929216; 36968077
- T118 phosphorylation: SGLPRTMtQKDVEDM | domain RRM_1 | function: molecular association, regulation; intracellular localization | process: RNA splicing, induced; RNA stability, induced; transcription, induced; RNA stability, altered | protein binding: p21Cip1 (induced) | other binding: RNA (induced) | note: regulates DUSP1 mRNA and protein expression | PMID 17317627; 19528229; 21862584; 24865968; 24968827
- S158 phosphorylation: FIRFDKRsEAEEAIT | domain RRM_1 | function: molecular association, regulation; intracellular localization; phosphorylation | process: translation, altered; RNA stability, altered | protein binding: PKCA (induced) | other binding: RNA (induced) | note: ELAV1 is exported from the nucleus after phosphorylation by PKCA. ; increased binding to U-rich RNA but not AU-rich sequences | PMID 17392515; 23978401
- K182 ubiquitylation: SSEPITVkFAANPNQ | function: protein degradation; molecular association, regulation | other binding: RNA (disrupted) | note: degradation under heat shock | PMID 19322201; 26434587; 36968077
- Y200 phosphorylation: VALLSQLyHSPARRF | function: intracellular localization | other binding: RNA (disrupted) | note: blocks localization in stress granules, labile mRNA | PMID 24106086
- S202 phosphorylation: LLSQLYHsPARRFGG | function: molecular association, regulation; intracellular localization | process: cell cycle regulation; apoptosis, induced; RNA stability, inhibited; translation, inhibited | protein binding: 14-3-3 theta (induced) | other binding: RNA (disrupted) | note: recruitmentof miR-4312 and competes HuR to bind to IL-8 transcrip; regulates centrosome function, Cyclin A translation inhibited | PMID 18593881; 22829587; 25088200; 27303922; 30154469; 32047552
- R217 methylation: PVHHQAQrFRFSPMG | process: RNA stability, altered | note: represses replicative senescence, differential regulation of mRNA stability | PMID 23837869
- S221 phosphorylation: QAQRFRFsPMGVDHM | function: molecular association, regulation; intracellular localization; phosphorylation | process: translation, altered; apoptosis, induced; RNA stability, induced; cell motility, altered; RNA stability, altered | protein binding: 14-3-3 theta (induced); PKCA (induced) | other binding: RNA (induced) | PMID 17392515; 18285462; 20086103; 23978401; 24492650; 28383062; 34406862; 34863979
- S242 phosphorylation: NVPGNASsGWCIFIY | function: molecular association, regulation; intracellular localization | process: cell cycle regulation; cell growth, altered | other binding: RNA (disrupted) | note: ELAVL1 S242A mutation promotes interaction of the protein with cyclin A2 and cyclin B1 mRNA and cell proliferation | PMID 18948743
- S304 phosphorylation: EAAMAIAsLNGYRLG | domain RRM_1 | function: protein degradation; molecular association, regulation; intracellular localization | protein binding: BTRC (induced) | PMID 23115237
- K313 ubiquitylation: NGYRLGDkILQVSFK | domain RRM_1 | function: molecular association, regulation | process: RNA stability, inhibited | protein binding: ETEA (induced) | other binding: RNA (disrupted) | PMID 23618873
- S318 phosphorylation: GDKILQVsFKTNKSH | function: protein degradation; molecular association, regulation; intracellular localization | process: cell cycle regulation; carcinogenesis, altered; apoptosis, induced; cell motility, altered | protein binding: 14-3-3 theta (induced) | other binding: RNA (induced); RNA (effect not reported); RNA (disrupted) | note: increases cell migration and proliferation; regulates post-transcriptional HuR functionality | PMID 18285462; 20086103; 21310943; 23115237; 23978401; 24492650; 25584704
- K326 ubiquitylation: FKTNKSHk_______ | function: molecular association, regulation | process: RNA stability, inhibited | protein binding: ETEA (induced) | other binding: RNA (disrupted) | PMID 23618873
